# 2,5-dichloro-2,5-cyclohexadiene-1,4-diol dehydrogenase 2
KEGG ortholog K15238
Symbol: linX
EC: 1.3.1.-

[Reactions catalysed]
  2,5-Dichloro-2,5-cyclohexadiene-1,4-diol + NAD+ <=> 2,5-Dichlorohydroquinone + NADH + H+ (R05243)

[Pathways]
  Chlorocyclohexane and chlorobenzene degradation (map00361)
  Metabolic pathways (map01100)
  Microbial metabolism in diverse environments (map01120)

[Cross-references]
  GO: 0018502

[References]
  Nagata Y et al. Complete analysis of genes and enzymes for gamma-hexachlorocyclohexane degradation in Sphingomonas paucimobilis UT26. J Ind Microbiol Biotechnol 23:380-390 (1999) doi:10.1038/sj/jim/2900736
  Kumari R et al. Cloning and characterization of lin genes responsible for the degradation of Hexachlorocyclohexane isomers by Sphingomonas paucimobilis strain B90. Appl Environ Microbiol 68:6021-8 (2002) doi:10.1128/AEM.68.12.6021-6028.2002
